Relations between molecules in a Homo sapiens pathway from Biofactoid.
These relations were computed from reaction records, so a cited paper may support only one of the underlying steps.

- SRC controls phosphorylation of LPIN1 [PMID 33203880].

Genes (2): LPIN1, SRC

Pathway: Proto-oncogene Src links lipogenesis via lipin-1 to breast cancer malignancy.